Reaction: (2E)-7-carboxy-4-methyl-5-oxohept-2-enoyl-CoA + H2O = (3R)-7-carboxy-3-hydroxy-4-methyl-5-oxoheptanoyl-CoA
Mass and charge balanced.
Compounds:
- (2E)-7-carboxy-4-methyl-5-oxohept-2-enoyl-CoA (MNXM819096; metacycM:CPD-21417), C30H41N7O20P3S, charge -5, SMILES CC(/C=C/C(=O)SCCNC(=O)CCNC(=O)[C@H](O)C(C)(C)COP(=O)([O-])OP(=O)([O-])OC[C@H]1O[C@@H](N2C=NC3=C2N=CN=C3N)[C@H](O)[C@@H]1OP(=O)([O-])[O-])C(=O)CCC(=O)[O-]
- H2O (WATER; mnx:WATER), H2O, charge 0, SMILES [H]O[H]
- (3R)-7-carboxy-3-hydroxy-4-methyl-5-oxoheptanoyl-CoA (MNXM819097; metacycM:CPD-21418), C30H43N7O21P3S, charge -5, SMILES CC(C(=O)CCC(=O)[O-])[C@H](O)CC(=O)SCCNC(=O)CCNC(=O)[C@H](O)C(C)(C)COP(=O)([O-])OP(=O)([O-])OC[C@H]1O[C@@H](N2C=NC3=C2N=CN=C3N)[C@H](O)[C@@H]1OP(=O)([O-])[O-]

The same reaction in each source database:
- MetaCyc: (3R)-7-carboxy-3-hydroxy-4-methyl-5-oxoheptanoyl-CoA <= (2E)-7-carboxy-4-methyl-5-oxohept-2-enoyl-CoA + H2O
- ModelSEED: H2O + (2E)-7-carboxy-4-methyl-5-oxohept-2-enoyl-CoA = (3R)-7-carboxy-3-hydroxy-4-methyl-5-oxoheptanoyl-CoA

Names: enoyl-CoA hydratase 2
EC numbers: 4.2.1.119 (enoyl-CoA hydratase 2)
Source identifiers: MetaCyc RXN-19802, ModelSEED rxn40921
MetaNetX MNXR183743
